isopenicillin N biosynthesis (MetaCyc pathway; reactions matched in BKMS-react)

- N-(5-amino-5-carboxypentanoyl)-L-cysteinyl-D-valine synthase (EC 6.3.2.26): 3 ATP + L-2-aminohexanedioate + L-cysteine + L-valine + H2O = 3 AMP + 3 diphosphate + N-[L-5-amino-5-carboxypentanoyl]-L-cysteinyl-D-valine
   note: multi-step reaction; natural substrates, multi-step reaction
   ids: KEGG R04870; MetaCyc 6.3.2.26-RXN; BRENDA BR40508
- isopenicillin-N synthase (EC 1.21.3.1): N-[(5S)-5-amino-5-carboxypentanoyl]-L-cysteinyl-D-valine + O2 = isopenicillin N + 2 H2O
   note: multi-step reaction; natural substrates, multi-step reaction
   ids: KEGG R04872; MetaCyc 1.21.3.1-RXN; SABIO-RK 4514; BRENDA BR40531,BS394923
Gene names in square brackets are Swiss-Prot proteins with that EC number.